Organism: Escherichia coli K-12 MG1655
General function: cellular amino acid catabolic process
Specific function: Probably involved in the degradation of homoserine lactone (HSL) or of a metabolite of HSL that signals starvation.

Pathways:
Metabolic pathways (eco01100); Pentose and glucuronate interconversions (ec00040)

Metabolites:
2-Keto-3-deoxy-D-gluconic acid; D-Mannonate; Water

Gene Ontology:
Function: catalytic activity; cellular amino acid catabolic process

Protein: Starvation-sensing protein RspA (rspA, b1581, UniProt P38104)